hsa-miR-4632-3p
Homo sapiens, miRTarBase

Content: experimentally tested microRNA to target interactions; genes are those of the organism named

Weak evidence from HITS-CLIP, PMID 19536157 (6):
APC2 ARHGAP27 PRDM12 RASL10A TFAP2B TMEM184A

Weak evidence from HITS-CLIP, PMID 23313552 (6):
- SF3B3 (splicing factor 3b subunit 3)
- ARHGEF18 (Rho/Rac guanine nucleotide exchange factor 18)
- SLC68A1 (solute carrier family 68 member 1)
- C1orf50 (chromosome 1 open reading frame 50)
- LINC00598 (long independently transcribed non-coding RNA 598)
- LPCAT1 (lysophosphatidylcholine acyltransferase 1)

Weak evidence from HITS-CLIP, PMID 23706177 (1):
- SZT2 (SZT2 subunit of KICSTOR complex)

Weak evidence from HITS-CLIP, PMID 23824327 (2):
BRSK1, CNTROB

Weak evidence from HITS-CLIP, PMID 24906430 (1):
MSANTD1

Weak evidence from PAR-CLIP, PMID 20371350 (1):
RADIL

Weak evidence from PAR-CLIP, PMID 22012620 (5):
- KMT2C (lysine methyltransferase 2C)
- NHLRC4 (NHL repeat containing 4)
- PCYT2 (phosphate cytidylyltransferase 2, ethanolamine)
- PLEKHG5 (pleckstrin homology and RhoGEF domain containing G5)
- SCN1B (sodium voltage-gated channel beta subunit 1)

Weak evidence from PAR-CLIP, PMID 22100165 (1):
- CCPG1 (cell cycle progression 1)

Weak evidence from PAR-CLIP, PMID 23592263 (3):
WNT7B, CERS1, ZBTB7B

Weak evidence from PAR-CLIP, PMID 24398324 (4):
- AGRN (agrin)
- MAFK (MAF bZIP transcription factor K)
- PIAS4 (protein inhibitor of activated STAT 4)
- TNRC18P2 (trinucleotide repeat containing 18 pseudogene 2)

Weak evidence from PAR-CLIP, PMID 26701625 (5):
- FOXK1 (forkhead box K1)
- GRB2 (growth factor receptor bound protein 2)
- HRAS (HRas proto-oncogene, GTPase)
- ISL2 (ISL LIM homeobox 2)
- MEX3D (mex-3 RNA binding family member D)

Weak evidence from PAR-CLIP, PMID 27292025 (1):
GJD3
